MAML2: pathway-derived functional interactions
Reactome functional interaction network. Organism: Homo sapiens.

- MAML2 acts on and is inhibited (-) by [activation, inhibition, shared input] HDAC1, NCOR1, NCOR2, SPEN.
- MAML2 acts on and is inhibited (-) by [activation, inhibition] HES1, IKZF1, TWIST1.
- MAML2 is acted on by [expression control] CTCF, NFKB1.
- MAML2 is functionally linked, without direction, to [same complex, same reaction, shared input] CREBBP, EP300, KAT2B, NOTCH1, NOTCH3, SNW1, STAT1.
- MAML2 is functionally linked, without direction, to [same complex, shared input] CCNC, CDK8, CREB1, NOTCH2, NOTCH4, RUNX3.
- MAML2 is functionally linked, without direction, to [same reaction] CCND1, E2F1, E2F3, ELF3, FGFR1, MAML1, MAML3, MSGN1, TBXT, TFDP1, TFDP2, WNT3A.
- MAML2 is inhibited by (-) [inhibition, same complex, same reaction, shared input] RBPJ.